Ligand: compound 41 [PMID: 31855425]
Type: synthetic organic

Targets:
1. phosphatidylinositol 3-kinase catalytic subunit type 3 [PIK3C3] (inhibitor, inhibition; pIC50 7.2; human; PMID 31855425)
2. phosphatidylinositol 3-kinase catalytic subunit type 3 [PIK3C3] (inhibitor, inhibition; pKd 7.2; human; PMID 31855425)
3. phosphatidylinositol-4,5-bisphosphate 3-kinase catalytic subunit alpha [PIK3CA] (inhibitor, inhibition; pIC50 5.8; human; PMID 31855425)
4. phosphatidylinositol-4,5-bisphosphate 3-kinase catalytic subunit beta [PIK3CB] (inhibitor, inhibition; pIC50 5.7; human; PMID 31855425)
5. phosphatidylinositol-4,5-bisphosphate 3-kinase catalytic subunit delta [PIK3CD] (inhibitor, inhibition, selective; pKd 9.7; human; PMID 31855425)
6. phosphatidylinositol-4,5-bisphosphate 3-kinase catalytic subunit delta [PIK3CD] (inhibitor, inhibition, selective; pIC50 8.2; human; PMID 31855425)
7. phosphatidylinositol-4,5-bisphosphate 3-kinase catalytic subunit gamma [PIK3CG] (inhibitor, inhibition; pIC50 6.5; human; PMID 31855425)